oligodendrocyte progenitor migration enabled by gria4a Drer
GO-CAM causal activity model. Organism: Danio rerio.
Gene products: gria4a

Steps, upstream to downstream:
1. glutamate-gated receptor activity, enabled by gria4a [mutant phenotype: PMID 33975920]
   occurs in: glioblast (sensu Vertebrata) [PMID 33975920]
   is causally upstream of or within step 2 (glial cell migration) [mutant phenotype: PMID 33975920]
2. glial cell migration
   occurs in: spinal cord [PMID 33975920]